Regulon: Rv2034 regulon
Species: Mycobacterium tuberculosis H37Rv
Database: Abasy Atlas
Regulator gene: ArsR family HTH-type transcriptional repressor

Activated targets (12):
- Rv1922, lipoprotein: weak evidence
- Rv1000c, hypothetical protein: weak evidence
- Rv2432c, hypothetical protein: weak evidence
- Rv2650c, prophage protein: weak evidence
- vapC12, ribonuclease VapC12: weak evidence
- Rv2034, ArsR family HTH-type transcriptional repressor: weak evidence
- Rv3488, hypothetical protein: weak evidence
- crtB, phytoene synthase: weak evidence
- Rv1816, HTH-type transcriptional regulator: weak evidence
- Rv1251c, hypothetical protein: weak evidence
- cya, adenylyl cyclase: weak evidence
- moaA1, cyclic pyranopterin monophosphate synthase 1: weak evidence

Repressed targets (19):
- uvrD1, ATP-dependent DNA helicase UvrD: weak evidence
- Rv3529c, hypothetical protein: weak evidence
- Rv2622, methyltransferase: weak evidence
- Rv0538, membrane protein: weak evidence
- Rv2506, TetR family transcriptional regulator: weak evidence
- pheA, prephenate dehydratase: weak evidence
- fadD35, fatty-acid--CoA ligase FadD35: weak evidence
- Rv3030, S-adenosylmethionine-dependent methyltransferase: weak evidence
- Rv2621c, transcriptional regulator: weak evidence
- Rv1192, hypothetical protein: weak evidence
- Rv0356c, hypothetical protein: weak evidence
- Rv0481c, hypothetical protein: weak evidence
- rnpA, ribonuclease P protein component: weak evidence
- rpmH, 50S ribosomal protein L34: weak evidence
- parB, chromosome partitioning protein ParB: weak evidence
- Rv0576, transcriptional regulator: weak evidence
- Rv1812c, dehydrogenase: weak evidence
- Rv0537c, integral membrane protein: weak evidence
- mmpL11, transmembrane transport protein MmpL11: weak evidence

Targets with no stated sign (134):
- plcC, phospholipase C: weak evidence
- Rv0133, GCN5-like N-acetyltransferase: weak evidence
- Rv2908c, hypothetical protein: weak evidence
- Rv3378c, diterpene synthase: weak evidence
- Rv0030, hypothetical protein: weak evidence
- sigL, ECF RNA polymerase sigma factor SigL: weak evidence
- dacB2, penicillin-binding protein DacB2: weak evidence
- ctaE, cytochrome C oxidase subunit III: weak evidence
- Rv0470A, hypothetical protein: weak evidence
- Rv3108, hypothetical protein: weak evidence
- Rv2867c, GCN5-like N-acetyltransferase: weak evidence
- Rv0150c, hypothetical protein: weak evidence
- lsr2, iron-regulated H-NS-like protein: weak evidence
- Rv0309, hypothetical protein: weak evidence
- adh, alcohol dehydrogenase: weak evidence
- Rv1339, hypothetical protein: weak evidence
- Rv2133c, hypothetical protein: weak evidence
- Rv3482c, membrane protein: weak evidence
- Rv1332, transcriptional regulator: weak evidence
- Rv2618, hypothetical protein: weak evidence
- Rv1671, membrane protein: weak evidence
- Rv0193c, hypothetical protein: weak evidence
- pimB, alpha-(1-6)-phosphatidylinositol monomannoside mannosyltransferase: weak evidence
- Rv0713, transmembrane protein: weak evidence
- mbtI, salicylate synthase: weak evidence
- Rv3403c, hypothetical protein: weak evidence
- Rv3660c, hypothetical protein: weak evidence
- hemB, delta-aminolevulinic acid dehydratase: weak evidence
- hemC, porphobilinogen deaminase: weak evidence
- Rv0380c, RNA methyltransferase: weak evidence
- hemD, uroporphyrin-III C-methyltransferase: weak evidence
- Rv3034c, acetyltransferase: weak evidence
- Rv3192, alanine/proline-rich protein: weak evidence
- rpfA, resuscitation-promoting factor RpfA: weak evidence
- glmM, phosphoglucosamine mutase: weak evidence
- Rv0111, transmembrane acyltransferase: weak evidence
- Rv2926c, hypothetical protein: weak evidence
- fadE5, acyl-CoA dehydrogenase FadE5: weak evidence
- parD1, antitoxin ParD1: weak evidence
- rplO, 50S ribosomal protein L15: weak evidence
- lppW, alanine-rich lipoprotein LppW: weak evidence
- rplF, 50S ribosomal protein L6: weak evidence
- rplB, 50S ribosomal protein L2: weak evidence
- Rv2576c, membrane protein: weak evidence
- Rv3129, pseudo: weak evidence
- Rv1986, amino-acid transporter: weak evidence
- murB, UDP-N-acetylenolpyruvoylglucosamine reductase: weak evidence
- Rv3714c, hypothetical protein: weak evidence
- lipL, esterase LipL: weak evidence
- Rv0077c, oxidoreductase: weak evidence
- fadE29, acyl-CoA dehydrogenase FadE29: weak evidence
- map-1, methionine aminopeptidase: weak evidence
- Rv1137c: weak evidence
- Rv0443, hypothetical protein: weak evidence
- PPE60, PE family protein PPE60: weak evidence
- ppe10, PPE family protein PPE10: weak evidence
- Rv3334, MerR family transcriptional regulator: weak evidence
- Rv3839, hypothetical protein: weak evidence
- Rv2060, integral membrane protein: weak evidence
- Rv3235, alanine/arginine/proline-rich protein: weak evidence
- gmhB, D-glycero-alpha-D-manno-heptose-1,7-bisphosphate 7-phosphatase: weak evidence
- Rv3035, hypothetical protein: weak evidence
- Rv2084, hypothetical protein: weak evidence
- Rv1519, hypothetical protein: weak evidence
- carD, RNA polymerase-binding transcription factor CarD: weak evidence
- lprO, lipoprotein LprO: weak evidence
- rpsL, 30S ribosomal protein S12: weak evidence
- Rv2337c, hypothetical protein: weak evidence
- fadD26, fatty-acid--CoA ligase FadD26: weak evidence
- lexA, repressor LexA: weak evidence
- Rv2347c, ESAT-6 like protein EsxP: weak evidence
- Rv3479, transmembrane protein: weak evidence
- Rv0505c, phosphoserine phosphatase SerB: weak evidence
- Rv0348, transcriptional regulator: weak evidence
- Rv1817, flavoprotein: weak evidence
- Rv1639c, hypothetical protein: weak evidence
- sppA, protease IV SppA: weak evidence
- dnaK, chaperone protein DnaK: weak evidence
- Rv1961, hypothetical protein: weak evidence
- Rv2307A, glycine-rich protein: weak evidence
- fbpA, diacylglycerol acyltransferase/mycolyltransferase Ag85A: weak evidence
- Rv1322A, hypothetical protein: weak evidence
- pstB1, phosphate ABC transporter ATP-binding protein PhoT: weak evidence
- thiO, thiamine biosynthesis oxidoreductase ThiO: weak evidence
- lpqT, lipoprotein LpqT: weak evidence
- ephA, epoxide hydrolase EphA: weak evidence
- mmpS2, membrane protein MmpS2: weak evidence
- mmaA1, mycolic acid methyltransferase MmaA1: weak evidence
- Rv2617c, transmembrane protein: weak evidence
- nusG, transcription termination/antitermination protein NusG: weak evidence
- echA11, enoyl-CoA hydratase EchA11: weak evidence
- dnaA, chromosomal replication initiator protein DnaA: weak evidence
- era, GTPase Era: weak evidence
- Rv1573, phage protein: weak evidence
- Rv0078, transcriptional regulator: weak evidence
- Rv0883c, hypothetical protein: weak evidence
- fadE28, acyl-CoA dehydrogenase FadE28: weak evidence
- cinA, protein CinA: weak evidence
- Rv0793, monooxygenase: weak evidence
- gca, GDP-mannose 4,6-dehydratase: weak evidence
- narI, nitrate reductase subunit gamma: weak evidence
- ppe69, PPE family protein PPE69: weak evidence
- ppe66, PPE family protein PPE66: weak evidence
- narG, nitrate reductase subunit alpha: weak evidence
- pit, low-affinity inorganic phosphate transporter: weak evidence
- desA3, stearoyl-CoA 9-desaturase: weak evidence
- Rv2787, alanine-rich protein: weak evidence
- ripA, peptidoglycan endopeptidase RipA: weak evidence
- kmtR, HTH-type transcriptional regulator KmtR: weak evidence
- efp, elongation factor P: weak evidence
- vapB50, excisionase: weak evidence
- Rv2779c, Lrp/AsnC family transcriptional regulator: weak evidence
- Rv0895, diacyglycerol O-acyltransferase: weak evidence
- tgs3, diacyglycerol O-acyltransferase: weak evidence
- clpP1, ATP-dependent CLP protease proteolytic subunit 1: weak evidence
- PE25, PE family protein PE25: weak evidence
- Rv2663, hypothetical protein: weak evidence
- mgtA, GDP-mannose-dependent alpha-mannosyltransferase: weak evidence
- dsbF, lipoprotein DsbF: weak evidence
- sigA, RNA polymerase sigma factor SigA: weak evidence
- ackA, acetate kinase: weak evidence
- Rv3233c, pseudo: weak evidence
- whiB1, transcriptional regulator WhiB1: weak evidence
- devR, two component transcriptional regulator DevR: weak evidence
- Rv1572c: weak evidence
- Rv3728, membrane protein: weak evidence
- pyrD, dihydroorotate dehydrogenase: weak evidence
- rpmB1, 50S ribosomal protein L28: weak evidence
- Rv0874c, hypothetical protein: weak evidence
- fadA4, acetyl-CoA acetyltransferase: weak evidence
- phoU1, phosphate transport system transcriptional regulator PhoY: weak evidence
- arcA, arginine deiminase: weak evidence
- Rv3161c, dioxygenase: weak evidence
- pntAa, NAD(P) transhydrogenase subunit alpha PntAa: weak evidence
